Organism: Bacillus subtilis subsp. subtilis str. 168
Source: Abasy Atlas
Method: natural decomposition of the regulatory network into locally independent modules

Genes:
- ycgM: proline dehydrogenase 2
- ycgN: 1-pyrroline-5-carboxylate dehydrogenase 2
- ycgO: symporter
- ycgP: hypothetical protein

Regulatory module: Module M91: glutamate biosynthetic process
Enriched processes: glutamate biosynthetic process (GO:0006537, q = 2.9e-02); proline catabolic process to glutamate (GO:0010133, q = 6.0e-05)
